# The Nuclear Pore Complex (NPC) Family (TC 1.I.1) (part 2 of 3)

Transporter Classification Database family. Class 1: Channels/Pores; subclass 1.I: Membrane-bounded Channels. Superfamily: Ankyrin Repeat Domain-containing (Ank) Superfamily. 5 transport systems.

1.I.1.1.3  Nuclear Pore Complex, NPC, with 86 protein components. NPCs mediate nucleocytoplasmic transport and gain transport selectivity through nucleoporin FG domains. Chug et al. 2015 reported a structural analysis of the frog FG Nup62•58•54 complex. It comprises a ≈13 nanometer-long trimerization interface with an unusual 2W3F coil, a canonical heterotrimeric coiled coil, and a kink that enforces a compact six-helix bundle. Nup54 also contains a ferredoxin-like domain. Chug et al. 2015 further identified a heterotrimeric Nup93-binding module for NPC anchorage. The quaternary structure alternations in the Nup62 complex, which were previously proposed to trigger a general gating of the NPC, are incompatible with the trimer structure. Chug et al. 2015 suggested that the highly elongated Nup62 complex projects barrier-forming FG repeats far into the central NPC channel, supporting a barrier that guards the entire cross section. The Sun1/UNC84A protein and Sun2/UNC84B may function redundantly in early HIV-1 infection steps and therefore influence HIV-1 replication and pathogenesis (Schaller et al. 2017). The integral transmembrane nucleoporin Pom121 functionally links nuclear pore complex assembly to nuclear envelope formation (Antonin et al. 2005) and ensures efficient HIV-1 pre-integration complex nuclear import (Guo et al. 2018). Mechanosensing at the nuclear envelope by nuclear pore complex stretch activation involves cell membrane integrins (TC# 8.A.54) and SUN proteins, SUN1 and SUN2, in the nuclear membrane (Donnaloja et al. 2019). TMX2 is a thioredoxin-like protein that facilitates the transport of proteins across the nuclear membrane (Oguro and Imaoka 2019). Torsin ATPase deficiency leads to defects in nuclear pore biogenesis and sequestration of the myelokd leukemia factor 2, MLF2 (Rampello et al. 2020). Cdk1 (CDC2, CDC2.8A, CDKN1, P34CDC2) acts as a receptor for hepatitis C virus (HCV) in hepatocytes and facilitates its cell entry (Lupberger et al. 2011). G4C2 repeat RNA initiates a POM121-mediated reduction in specific nucleoporins (Coyne et al. 2020) (Pom121: acc# A8CG34). Defects in nucleocytoplasmic transport and accumulation of specific nuclear-pore-complex-associated proteins play roles in multiple neurodegenerative diseases, including C9orf72 Amyotrophic Lateral Sclerosis and Frontotemporal Dementia (ALS/FTD). Using super-resolution structured illumination microscopy, Coyne et al. 2020 have explored the mechanism by which nucleoporins are altered in nuclei isolated from C9orf72 induced pluripotent stem-cell-derived neurons (iPSNs). Of the 23 nucleoporins evaluated, they observed a reduction in a subset of 8, including key components of the nuclear pore complex scaffold and the transmembrane nucleoporin POM121. Reduction in POM121 appeared to initiate a decrease in the expression of seven additional nucleoporins, ultimately affecting the localization of the Ran GTPase and subsequent cellular toxicity in C9orf72 iPSNs. Thus, the expression of expanded C9orf72 ALS/FTD repeat RNA affects nuclear POM121 expression in the initiation of a pathological cascade affecting nucleoporin levels within neuronal nuclei and ultimately downstream neuronal survival (Coyne et al. 2020). Involved in the organization of the nuclear envelope, implicating EMD, SUN1 and A-type lamina (Gudise et al. 2011), but it also promotes breast cancer metastasis by positively regulating TGFbeta signaling (Kong et al. 2021). Nucleoporin POM121 signals TFEB-mediated autophagy via activation of the SIGMAR1/sigma-1 receptor chaperone by pridopidine (Wang et al. 2022). AI-based structural prediction empowers integrative structural analysis of human nuclear pores (Mosalaganti et al. 2022). With a molecular weight of approximately 120 MDa, the human NPC is one of the largest protein complexes. Its ~1000 proteins are taken in multiple copies from a set of about 30 distinct nucleoporins (NUPs). They can be roughly categorized into two classes. Scaffold NUPs contain folded domains and form a cylindrical scaffold architecture around a central channel. Intrinsically disordered NUPs line the scaffold and extend into the central channel where they interact with cargo complexes. The NPC architecture is highly dynamic. It responds to changes in nuclear envelope tension with conformational breathing that manifests in dilation and constriction movements. AI-based predictions generated an extensive repertoire of structural models of human NUPs and their subcomplexes (Mosalaganti et al. 2022). The 70-MDa atomically resolved model covers >90% of the human NPC scaffold. It captures conformational changes that occur during dilation and constriction. It also reveals the precise anchoring sites for intrinsically disordered NUPs, the identification of which is a prerequisite for a complete and dynamic model of the NPC. This exempli-fies how AI-based structure predictions may accelerate the elucidation of subcellular architecture at atomic resolution. The nucleocytoplasmic transport protein, importin-5, plays a role in the crosstalk between activin and BMP signalling in human testicular cancer cell lines (Radhakrishnan et al. 2023). Viral targeting of importin alpha-mediated nuclear import blocks innate immunity (Vogel et al. 2023). The nuclear pore protein POM121 regulates subcellular localization and transcriptional activity of PPARgamma. (Yu et al. 2024)Stabilization of KPNB1 by deubiquitinase USP7 promotes glioblastoma progression through the YBX1-NLGN3 axis (Li et al. 2024). Retroviral hijacking of host transport pathways are used for viral genome nuclear export (Behrens and Sherer 2023). Biallelic variants in AAAS, encoding ALADIN, cause triple A syndrome (Allgrove syndrome). Triple A syndrome, characterized by alacrima, achalasia, and adrenal insufficiency, often includes progressive demyelinating polyneuropathy and other neurological complaints (Smits et al. 2024). The NUP210 gene is upregulated in several solid tumors, this is true for acute myeloid leukemia (AML), and this may promote the malignant behavior of AML cells by upregulate HOXA9 gene expression (Wu et al. 2025). MiR-20a-5p inhibits bladder cancer proliferation and migration by targeting KPNA2 (Ye et al. 2025).
Example: Nuclear pore complex protein Nup98-Nup96 [Cleaved into: Nuclear pore complex protein Nup98 (98 kDa nucleoporin) (Nucleoporin Nup98) (Nup98); Nuclear pore complex protein Nup96 (96 kDa nucleoporin) (Nucleoporin Nup96) (Nup96)]; 1817aa; P52948 Nuclear pore membrane glycoprotein 210 (Nuclear pore protein gp210) (Nuclear envelope pore membrane protein POM 210) (POM210) (Nucleoporin Nup210) (Pore membrane protein of 210 kDa); 1887aa; Q8TEM1 Nuclear pore complex protein Nup50 (50 kDa nucleoporin) (Nuclear pore-associated protein 60 kDa-like) (Nucleoporin Nup50); 468aa; Q9UKX7 Nuclear envelope pore membrane protein POM 121 (Nuclear envelope pore membrane protein POM 121A) (Nucleoporin Nup121) (Pore membrane protein of 121 kDa); 1249aa; Q96HA1 Nuclear envelope pore membrane protein POM 121C (Nuclear pore membrane protein 121-2) (POM121-2) (Pore membrane protein of 121 kDa C); 1229aa; A8CG34 Nuclear pore complex-interacting protein family member A1 (Nuclear pore complex-interacting protein) (NPIP); 350aa; Q9UND3 Nuclear pore complex protein Nup107 (107 kDa nucleoporin) (Nucleoporin Nup107); 925aa; P57740 Nuclear pore complex protein Nup153 (153 kDa nucleoporin) (Nucleoporin Nup153); 1475aa; P49790 Nuclear pore complex protein Nup93 (93 kDa nucleoporin) (Nucleoporin Nup93); 819aa; Q8N1F7 Nuclear pore complex protein Nup205 (205 kDa nucleoporin) (Nucleoporin Nup205); 2012aa; Q92621 Nuclear pore complex protein Nup85 (85 kDa nucleoporin) (FROUNT) (Nucleoporin Nup75) (Nucleoporin Nup85) (Pericentrin-1); 656aa; Q9BW27 Nuclear pore complex protein Nup155 (155 kDa nucleoporin) (Nucleoporin Nup155); 1391aa; O75694 Nucleoporin NUP53 (35 kDa nucleoporin) (Mitotic phosphoprotein 44) (MP-44) (Nuclear pore complex protein Nup53) (Nucleoporin Nup35); 326aa; Q8NFH5 Nuclear pore complex protein Nup88 (88 kDa nucleoporin) (Nucleoporin Nup88); 741aa; Q99567 Nuclear pore complex protein Nup133 (133 kDa nucleoporin) (Nucleoporin Nup133); 1156aa; Q8WUM0 Nuclear pore complex protein Nup160 (160 kDa nucleoporin) (Nucleoporin Nup160); 1436aa; Q12769 Importin subunit beta-1 (Importin-90) (Karyopherin subunit beta-1) (Nuclear factor p97) (Pore targeting complex 97 kDa subunit) (PTAC97); 876aa; Q14974 E3 SUMO-protein ligase RanBP2 (EC 6.3.2.-) (358 kDa nucleoporin) (Nuclear pore complex protein Nup358) (Nucleoporin Nup358) (Ran-binding protein 2) (RanBP2) (p270); 3224aa; P49792 Nuclear pore complex protein Nup214 (214 kDa nucleoporin) (Nucleoporin Nup214) (Protein CAN); 2090aa; P35658 Nucleoprotein TPR (Megator) (NPC-associated intranuclear protein) (Translocated promoter region protein); 2363aa; P12270 Nuclear pore glycoprotein p62 (62 kDa nucleoporin) (Nucleoporin Nup62); 522aa; P37198 Nuclear pore-associated protein 1; 1156aa; Q9NZP6 Putative nuclear envelope pore membrane protein POM 121B; 834aa; A6NF01 Germinal-center associated nuclear protein (GANP) (80 kDa MCM3-associated protein) (MCM3 acetylating protein) (MCM3AP) (EC 2.3.1.-) (MCM3 acetyltransferase); 1980aa; O60318 Protein ELYS (Embryonic large molecule derived from yolk sac) (Protein MEL-28) (Putative AT-hook-containing transcription factor 1); 2266aa; Q8WYP5 Nucleoporin NDC1 (hNDC1; TMEM48;Transmembrane protein 48); 674aa and 5 TMSs; Q9BTX1 Nucleoporin Nup43 (Nup107-160 subcomplex subunit Nup43) (p42); 380aa; Q8NFH3 Nucleoporin-like protein 2 (NLP-1) (NUP42 homologue) (Nucleoporin hCG1); 423aa; O15504 Protein SEC13 homologue (SEC13-like protein 1) (SEC13-related protein); 322aa; P55735 Nucleoporin GLE1 (hGLE1) (GLE1-like protein); 698aa; Q53GS7 Importin subunit alpha-5 (Karyopherin subunit alpha-1) (Nucleoprotein interactor 1) (NPI-1) (RAG cohort protein 2) (SRP1-beta) [Cleaved into: Importin subunit alpha-5, N-terminally processed]; 538aa; P52294 Nucleoporin NUP188 homologue (hNup188); 1749aa; Q5SRE5 Transportin-1 (Importin beta-2) (Karyopherin beta-2) (M9 region interaction protein) (MIP); 898aa; Q92973 Importin-7 (Imp7) (Ran-binding protein 7) (RanBP7); 1038aa; O95373 Importin-5 (Imp5) (Importin subunit beta-3) (Karyopherin beta-3) (Ran-binding protein 5) (RanBP5); 1097aa; O00410 Importin subunit alpha-4 (Importin alpha Q2) (Qip2) (Karyopherin subunit alpha-3) (SRP1-gamma); 521aa; O00505 Ran GTPase-activating protein 1 (RanGAP1); 587aa; P46060 SUN domain-containing protein 1 (Protein unc-84 homologue A) (Sad1/unc-84 protein-like 1); 812aa; O94901 Major vault protein (MVP) (Lung resistance-related protein); 893aa; Q14764 Importin-4 (Imp4) (Importin-4b) (Imp4b) (Ran-binding protein 4) (RanBP4); 1081aa; Q8TEX9 Importin subunit alpha-3 (Importin alpha Q1) (Qip1) (Karyopherin subunit alpha-4); 521aa; O00629 Importin-13 (Imp13) (Karyopherin-13) (Kap13) (Ran-binding protein 13) (RanBP13); 963aa; O94829 Sentrin-specific protease 2 (EC 3.4.22.68) (Axam2) (SMT3-specific isopeptidase 2) (Smt3ip2) (Sentrin/SUMO-specific protease SENP2); 589aa; Q9HC62 Exportin-T (Exportin(tRNA)) (tRNA exportin); 962aa; O43592 ATP-dependent RNA helicase DDX19B (EC 3.6.4.13) (DEAD box RNA helicase DEAD5) (DEAD box protein 19B); 479aa; Q9UMR2 Importin-9 (Imp9) (Ran-binding protein 9) (RanBP9); 1041aa; Q96P70 Tankyrase-1 (TANK1) (EC 2.4.2.30) (ADP-ribosyltransferase diphtheria toxin-like 5) (ARTD5) (Poly [ADP-ribose] polymerase 5A) (TNKS-1) (TRF1-interacting ankyrin-related ADP-ribose polymerase) (Tankyrase I); 1327aa; O95271 Importin subunit alpha-7 (Karyopherin subunit alpha-6); 536aa; O60684 Exportin-1 (Exp1) (Chromosome region maintenance 1 protein homologue); 1071aa; O14980 Nucleoporin Nup37 (p37) (Nup107-160 subcomplex subunit Nup37); 326aa; Q8NFH4 Interferon-induced GTP-binding protein Mx2 (Interferon-regulated resistance GTP-binding protein MxB) (Myxovirus resistance protein 2) (p78-related protein); 715aa; P20592 Exportin-5 (Exp5) (Ran-binding protein 21); 1204aa; Q9HAV4 Aladin (Adracalin); 546aa; Q9NRG9 Importin subunit alpha-1 (Karyopherin subunit alpha-2) (RAG cohort protein 1) (SRP1-alpha); 529aa; P52292 Exportin-4 (Exp4); 1151aa; Q9C0E2 mRNA export factor (Rae1 protein homologue) (mRNA-associated protein mrnp 41); 368aa; P78406 G2/mitotic-specific cyclin-B1; 433aa; P14635 Exportin-2 (Exp2) (Cellular apoptosis susceptibility protein) (Chromosome segregation 1-like protein) (Importin-alpha re-exporter); 971aa; P55060 Potassium voltage-gated channel subfamily H member 1 (Ether-a-go-go potassium channel 1) (EAG channel 1) (h-eag) (hEAG1) (Voltage-gated potassium channel subunit Kv10.1); 989aa; O95259 Unconventional myosin-Ic (Myosin I beta) (MMI-beta) (MMIb); 1063aa; O00159 CBP80/20-dependent translation initiation factor; 598aa; O43310 Serine/threonine-protein kinase Nek9 (EC 2.7.11.1) (Nercc1 kinase) (Never in mitosis A-related kinase 9) (NimA-related protein kinase 9) (NimA-related kinase 8) (Nek8); 979aa; Q8TD19 Eukaryotic translation initiation factor 5A-1 (eIF-5A-1) (eIF-5A1) (Eukaryotic initiation factor 5A isoform 1) (eIF-5A) (Rev-binding factor) (eIF-4D); 154aa; P63241 Nucleoporin SEH1 (Nup107-160 subcomplex subunit SEH1) (SEC13-like protein); 360aa; Q96EE3 Serine/threonine-protein kinase Nek7 (EC 2.7.11.1) (Never in mitosis A-related kinase 7) (NimA-related protein kinase 7); 302aa; Q8TDX7 Cyclin-dependent kinase 1 (CDK1) (EC 2.7.11.22) (EC 2.7.11.23) (Cell division control protein 2 homologue) (Cell division protein kinase 1) (p34 protein kinase); 297aa; P06493 Serine/threonine-protein kinase Nek6 (EC 2.7.11.1) (Never in mitosis A-related kinase 6) (NimA-related protein kinase 6) (Protein kinase SID6-1512); 313aa; Q9HC98 Exportin-7 (Exp7) (Ran-binding protein 16); 1087aa; Q9UIA9 ATP-dependent RNA helicase DDX3X (EC 3.6.4.13) (DEAD box protein 3, X-chromosomal) (DEAD box, X isoform) (Helicase-like protein 2) (HLP2); 662aa; O00571 Transportin-2 (Karyopherin beta-2b); 897aa; O14787 Transcription and mRNA export factor ENY2 (Enhancer of yellow 2 transcription factor homologue); 101aa; Q9NPA8 Nucleoporin p58/p45 (Nucleoporin-like protein 1); 599aa; Q9BVL2 Nucleoporin p54 (54 kDa nucleoporin); 507aa; Q7Z3B4 Importin subunit alpha-6 (Karyopherin subunit alpha-5); 536aa; O15131 Importin-11 (Imp11) (Ran-binding protein 11) (RanBP11); 975aa; Q9UI26 Importin-8 (Imp8) (Ran-binding protein 8) (RanBP8); 1037aa; O15397 ATP-dependent RNA helicase DDX19A (EC 3.6.4.13) (DDX19-like protein) (DEAD box protein 19A); 478aa; Q9NUU7 Double homeobox protein 4 (Double homeobox protein 10); 424aa; Q9UBX2 Eukaryotic translation initiation factor 5A-2 (eIF-5A-2) (eIF-5A2) (Eukaryotic initiation factor 5A isoform 2); 153aa; Q9GZV4 G2/mitotic-specific cyclin-B2; 398aa; O95067 Double homeobox protein 1; 170aa; O43812 Ran-binding protein 17; 1088aa; Q9H2T7 Eukaryotic translation initiation factor 5A-1-like (eIF-5A-1-like) (eIF-5A1-like) (Eukaryotic initiation factor 5A isoform 1-like); 154aa; Q6IS14 Transcription and mRNA export factor ENY2 (Enhancer of yellow 2 transcription factor homologue); 100aa; E5RHX8 Transcription and mRNA export factor ENY2 (Enhancer of yellow 2 transcription factor homologue); 101aa; A0A024R9D9 Nucleoporin NUP53; 326aa; A8K3Z5 SUN2; UNC84B; FRIGG of 717 aas and 3 TM [NPC of Homo sapiens]
Proteins: NUP210 (Q8TEM1) - Nuclear pore membrane glycoprotein 210 - Homo sapiens (Human) - 2 TMS - Nucleus; NUP50 (Q9UKX7) - Nuclear pore complex protein Nup50 - Homo sapiens (Human) - 1 TMS; POM121 (Q96HA1) - Nuclear envelope pore membrane protein POM 121 - Homo sapiens (Human) - 2 TMS; POM121C (A8CG34) - Nuclear envelope pore membrane protein POM 121C - Homo sapiens (Human) - 2 TMS; NPIPA1 (Q9UND3) - Nuclear pore complex-interacting protein family member A1 - Homo sapiens (Human) - 1 TMS; NUP107 (P57740) - Nuclear pore complex protein Nup107 - Homo sapiens (Human); NUP153 (P49790) - Nuclear pore complex protein Nup153 - Homo sapiens (Human) - Nucleus; NUP93 (Q8N1F7) - Nuclear pore complex protein Nup93 - Homo sapiens (Human) - 2 TMS; NUP205 (Q92621) - Nuclear pore complex protein Nup205 - Homo sapiens (Human) - 2 TMS; NUP85 (Q9BW27) - Nuclear pore complex protein Nup85 - Homo sapiens (Human) - Nucleus; NUP155 (O75694) - Nuclear pore complex protein Nup155 - Homo sapiens (Human) - 3 TMS; NUP35 (Q8NFH5) - Nucleoporin NUP35 - Homo sapiens (Human) - 1 TMS - Nucleus; NUP88 (Q99567) - Nuclear pore complex protein Nup88 - Homo sapiens (Human) - 1 TMS - Nucleus; NUP133 (Q8WUM0) - Nuclear pore complex protein Nup133 - Homo sapiens (Human) - 1 TMS; NUP160 (Q12769) - Nuclear pore complex protein Nup160 - Homo sapiens (Human) - 1 TMS - Nucleus; KPNB1 (Q14974) - Importin subunit beta-1 - Homo sapiens (Human); RANBP2 (P49792) - E3 SUMO-protein ligase RanBP2 - Homo sapiens (Human); NUP214 (P35658) - Nuclear pore complex protein Nup214 - Homo sapiens (Human) - 1 TMS; TPR (P12270) - Nucleoprotein TPR - Homo sapiens (Human) - Nucleus; NUP62 (P37198) - Nuclear pore glycoprotein p62 - Homo sapiens (Human) - Nucleus; NPAP1 (Q9NZP6) - Nuclear pore-associated protein 1 - Homo sapiens (Human) - 1 TMS; POM121B (A6NF01) - Putative nuclear envelope pore membrane protein POM 121B - Homo sapiens (Human) - Nucleus; MCM3AP (O60318) - Germinal-center associated nuclear protein - Homo sapiens (Human); AHCTF1 (Q8WYP5) - Protein ELYS - Homo sapiens (Human) - 1 TMS; NDC1 (Q9BTX1) - Nucleoporin NDC1 - Homo sapiens (Human) - 5 TMS; NUP43 (Q8NFH3) - Nucleoporin Nup43 - Homo sapiens (Human); NUP42 (O15504) - Nucleoporin NUP42 - Homo sapiens (Human) - 1 TMS - Nucleus; SEC13 (P55735) - Protein SEC13 homolog - Homo sapiens (Human) - Cytoplasmic vesicle / Peripheral membrane protein / Cytoplasmic side; GLE1 (Q53GS7) - mRNA export factor GLE1 - Homo sapiens (Human) - 1 TMS - Cytoplasm; KPNA1 (P52294) - Importin subunit alpha-5 - Homo sapiens (Human) - 1 TMS - Cytoplasm; NUP188 (Q5SRE5) - Nucleoporin NUP188 - Homo sapiens (Human); TNPO1 (Q92973) - Transportin-1 - Homo sapiens (Human) - Cytoplasm; IPO7 (O95373) - Importin-7 - Homo sapiens (Human); IPO5 (O00410) - Importin-5 - Homo sapiens (Human) - Cytoplasm; KPNA3 (O00505) - Importin subunit alpha-4 - Homo sapiens (Human) - 2 TMS - Cytoplasm; RANGAP1 (P46060) - Ran GTPase-activating protein 1 - Homo sapiens (Human); SUN1 (O94901) - SUN domain-containing protein 1 - Homo sapiens (Human) - 4 TMS - Nucleus inner membrane / Single-pass type II membrane protein; MVP (Q14764) - Major vault protein - Homo sapiens (Human) - 1 TMS - Cytoplasm; IPO4 (Q8TEX9) - Importin-4 - Homo sapiens (Human); KPNA4 (O00629) - Importin subunit alpha-3 - Homo sapiens (Human); IPO13 (O94829) - Importin-13 - Homo sapiens (Human) - Cytoplasm; SENP2 (Q9HC62) - Sentrin-specific protease 2 - Homo sapiens (Human) - Nucleus; XPOT (O43592) - Exportin-T - Homo sapiens (Human); DDX19B (Q9UMR2) - ATP-dependent RNA helicase DDX19B - Homo sapiens (Human) - Cytoplasm; IPO9 (Q96P70) - Importin-9 - Homo sapiens (Human); TNKS (O95271) - Poly [ADP-ribose] polymerase tankyrase-1 - Homo sapiens (Human) - 1 TMS - Cytoplasm; KPNA6 (O60684) - Importin subunit alpha-7 - Homo sapiens (Human); XPO1 (O14980) - Exportin-1 - Homo sapiens (Human) - Cytoplasm; NUP37 (Q8NFH4) - Nucleoporin Nup37 - Homo sapiens (Human) - Chromosome; MX2 (P20592) - Interferon-induced GTP-binding protein Mx2 - Homo sapiens (Human) - Cytoplasm; XPO5 (Q9HAV4) - Exportin-5 - Homo sapiens (Human) - Nucleus; AAAS (Q9NRG9) - Aladin - Homo sapiens (Human) - 1 TMS - Nucleus; KPNA2 (P52292) - Importin subunit alpha-1 - Homo sapiens (Human); XPO4 (Q9C0E2) - Exportin-4 - Homo sapiens (Human); RAE1 (P78406) - mRNA export factor RAE1 - Homo sapiens (Human) - Cytoplasm; CCNB1 (P14635) - G2/mitotic-specific cyclin-B1 - Homo sapiens (Human) - 1 TMS - Cytoplasm; CSE1L (P55060) - Exportin-2 - Homo sapiens (Human); KCNH1 (O95259) - Voltage-gated delayed rectifier potassium channel KCNH1 - Homo sapiens (Human) - 7 TMS - Cell membrane / Multi-pass membrane protein; MYO1C (O00159) - Unconventional myosin-Ic - Homo sapiens (Human); CTIF (O43310) - CBP80/20-dependent translation initiation factor - Homo sapiens (Human) - 1 TMS - Cytoplasm; NEK9 (Q8TD19) - Serine/threonine-protein kinase Nek9 - Homo sapiens (Human) - 1 TMS; EIF5A (P63241) - Eukaryotic translation initiation factor 5A-1 - Homo sapiens (Human) - Cytoplasm; SEH1L (Q96EE3) - Nucleoporin SEH1 - Homo sapiens (Human) - Chromosome; NEK7 (Q8TDX7) - Serine/threonine-protein kinase Nek7 - Homo sapiens (Human); CDK1 (P06493) - Cyclin-dependent kinase 1 - Homo sapiens (Human); NEK6 (Q9HC98) - Serine/threonine-protein kinase Nek6 - Homo sapiens (Human) - Cytoplasm; XPO7 (Q9UIA9) - Exportin-7 - Homo sapiens (Human); DDX3X (O00571) - ATP-dependent RNA helicase DDX3X - Homo sapiens (Human) - Nucleus speckle; TNPO2 (O14787) - Transportin-2 - Homo sapiens (Human) - Cytoplasm; ENY2 (Q9NPA8) - Transcription and mRNA export factor ENY2 - Homo sapiens (Human) - Nucleus; NUP58 (Q9BVL2) - Nucleoporin p58/p45 - Homo sapiens (Human); NUP54 (Q7Z3B4) - Nucleoporin p54 - Homo sapiens (Human); KPNA5 (O15131) - Importin subunit alpha-6 - Homo sapiens (Human) - Cytoplasm; IPO11 (Q9UI26) - Importin-11 - Homo sapiens (Human); IPO8 (O15397) - Importin-8 - Homo sapiens (Human); DDX19A (Q9NUU7) - ATP-dependent RNA helicase DDX19A - Homo sapiens (Human); DUX4 (Q9UBX2) - Double homeobox protein 4 - Homo sapiens (Human) - Nucleus; EIF5A2 (Q9GZV4) - Eukaryotic translation initiation factor 5A-2 - Homo sapiens (Human) - Cytoplasm; CCNB2 (O95067) - G2/mitotic-specific cyclin-B2 - Homo sapiens (Human); DUX1 (O43812) - Double homeobox protein 1 - Homo sapiens (Human); RANBP17 (Q9H2T7) - Ran-binding protein 17 - Homo sapiens (Human); EIF5AL1 (Q6IS14) - Eukaryotic translation initiation factor 5A-1-like - Homo sapiens (Human); E5RHX8 - Transcription and mRNA export factor ENY2 - Homo sapiens (Human); A0A024R9D9 - A8K3Z5 Nucleoporin NUP53; A8K3Z5 - Nucleoporin NUP53 - Homo sapiens (Human) - 1 TMS - Nucleus; NUP98 (P52948) - Nuclear pore complex protein Nup98-Nup96 - Homo sapiens (Human); SUN2 (Q9UH99) - SUN domain-containing protein 2 - Homo sapiens (Human) - 3 TMS; TMX2 (Q9Y320) - Thioredoxin-related transmembrane protein 2 - Homo sapiens (Human) - 3 TMS; CCND1 (P24385) - G1/S-specific cyclin-D1 - Homo sapiens (Human); TMEM201 (Q5SNT2) - Transmembrane protein 201 - Homo sapiens (Human) - 5 TMS
Structures: 4BYF, 2I4I, 2JGN, 3JRV, 4O2C, 4O2E, 4O2F, 4PX9, 4PXA, 5E7I, 5E7J, 5E7M, 4UAE, 1W9C, 2L1L, 3GB8, 4BSM, 4BSN, 5DIS, 4U2X, 4DHX, 4UAD, 5A9Q, 2X19, 2XWU, 3ZJY, 2RF5, 3UDD, 3UH2, 3UH4, 4DVI, 4I9I, 4K4E, 4K4F, 4KRS, 4LI6, 4LI7, 4LI8, 4MSG, 4MSK, 4MT9, 4N3R, 4N4V, 4OA7, 4TOR, 4TOS, 4U6A, 4UUH, 4UW1, 4W5S, 4W6E, 5ECE, 4Y72, 4YC6, 2B9R, 2JGZ, 4WHJ, 4X0R, 2OIT, 3FHC, 3FMO, 3FMP, 1Z5S, 2GRN, 2GRO, 2GRP, 2GRQ, 2GRR, 2IY0, 3UIN, 3UIO, 3UIP, 5D2M, 2EBQ, 2EBR, 2EBV, 2GQE, 4U0C, 4U0D, 1RRP, 1XKE, 4GA0, 4I9Y, 4L6E, 4LQW, 5CLL, 5CLQ, 1EFX, 1QGK, 1QGR, 3FEX, 3FEY, 3WPT, 4E4V, 4WV6, 2JDQ, 3TJ3, 4B18, 3BG0, 3BG1, 3CQC, 3CQG, 3I4R, 3CPF, 3MMY, 4OWR, 1Y7X, 1F59, 1IBR, 1M5N, 1O6O, 1O6P, 2P8Q, 2Q5D, 2QNA, 3LWW, 3W5K, 4JNU, 4JNV, 4JO7, 4JO9, 4I79, 4LIR, 3ZKE, 3ZKF, 2WQM, 2WQN, 5DE2, 1XKS, 1QBK, 2H4M, 2OT8, 2QMR, 2Z5J, 2Z5K, 2Z5M, 2Z5N, 2Z5O, 4FDD, 4FQ3, 4JLQ, 4OO6, 4JQ5, 3A6P, 1TGZ, 1TH0, 2IO0, 2IO1, 2IO2, 2IO3, 3ZO5, 2EC1, 3EWS, 3FHT, 3G0H, 6XTE, 6XU2, 6CZ5, 6O5F, 5TBK, 5XZX, 6BVV, 6BVZ, 6BW9, 6BWA, 6BWB, 7JJL, 6TVO, 6B4F, 6B4I, 6B4J, 5IJN, 5IJO, 6R15, 6R16, 6R2I, 5J7E, 5EBT, 5ETY, 5GP7, 5JHQ, 5JTI, 5JU5, 5KNI, 6QXU, 6URQ, 4YC3, 5HQ0, 5LQF, 6GU2, 6GU3, 6GU4, 6GU6, 6GU7, 5TO5, 5TO6, 5TO7, 5TVB, 5UOT, 5TSV, 5TSX, 6AYA, 2LAS, 5H43, 1KO6, 2Q5X, 2Q5Y, 6BZM, 5DLQ, 6N88, 6N89, 6NPY, 6S73, 6S75, 6S76, 5XAH, 5XBK, 5J3V, 5TQC, 5YVG, 5YVH, 5YVI, 5T6W, 6N1Z, 5YU6, 5YU7, 5AEK, 5Z2S, 5Z2T, 5Z6Z, 5ZFW, 5ZFY, 5ZFZ, 6A8R, 6DFY, 6E8C, 6U81, 6U82, 3UNP, 4DXR, 4DXS, 4DXT, 4FI9, 6B4K, 2DJ0
PMIDs: 9618489, 15164053, 15489334, 17974005, 12668658, 14645504, 16000379, 19690332, 18204449
Pfam: PF07817

1.I.1.1.4  Ciliate nucleopore complex, NPC. Regulates protein import and nuclear division (Malone et al. 2008). The NPC contributes to nucleus-selective transport in ciliates (Iwamoto et al. 2009). The transmembrane components, Pom121 and Pom82, localize exclusively to the macro (MAC)- and micro (MIC)-nuclear NPCs, respectively. Functional nuclear dimorphism in ciliates is likely to depend on compositional and structural specificity of the NPCs (Iwamoto et al. 2017).
Example: Nucleoporins gp210 of 1927 aas, Nup155 of 2039 aas, MicNup98A (Nup4) of 942 aas, Nup50 (Nup1) of 414 aas, MacNup98A (Nup2) of 1105 aas, MacNup98B (Nup3) of 815 aas, MacNup98B-Nup96 (Nup5) of 2003 aas, Seh (Seh1) of 365 aas, Nup93 of 962 aas, Nup308 of 2,675 aas, Nup54 of 322 aas. [NPC of Tetrahymena thermophila]
Substrates: protein polypeptide chain, molecule, (ribonucleotide)n+m
Proteins: D3KYX7 - Nucleoporin gp210 - Tetrahymena thermophila - 1 TMS; D3KZ16 - Nucleoporin Nup155 - Tetrahymena thermophila; D3KYT8 - Micronuclear nucleoporin MicNup98A - Tetrahymena thermophila; D3KYT9 - Nucleoporin Nup50 - Tetrahymena thermophila - 1 TMS; D3KYQ3 - Macronuclear nucleoporin MacNup98A - Tetrahymena thermophila; D3KYN7 - Macronuclear nucleoporin MacNup98B - Tetrahymena thermophila; D3KYY1 - Nucleoporin MicNup98B-Nup96 - Tetrahymena thermophila; D3KYX5 - Nucleoporin Seh1 - Tetrahymena thermophila; D3KZ15 - Nucleoporin Nup93 - Tetrahymena thermophila; D3KYX9 - Nucleoporin Nup308 - Tetrahymena thermophila; D3KYX8 - Nucleoporin Nup54 - Tetrahymena thermophila